Reaction: an L-alpha-amino acid + jasmonate = Jasmonoyl-L-amino acid + H2O
Not balanced or not checked.
Compounds:
- an L-alpha-amino acid (MNXM381; chebi:59869), C2H4NO2*, charge 0, SMILES [*][C@H]([NH3+])C(=O)[O-]
- jasmonate (MNXM733252; chebi:58431), C12H17O3, charge -1, SMILES CC/C=C\C[C@H]1C(=O)CC[C@@H]1CC(=O)[O-]
- Jasmonoyl-L-amino acid (MNXM743677; keggC:C21509), C14H20NO4*, charge 0, SMILES [*][C@H](NC(=O)C[C@H]1CCC(=O)[C@@H]1C/C=C\CC)C(=O)O
- H2O (WATER; mnx:WATER), H2O, charge 0, SMILES [H]O[H]

The same reaction in each source database:
- KEGG: Jasmonoyl-L-amino acid + H2O <=> (-)-Jasmonic acid + L-Amino acid

Names: jasmonoyl-L amino acid amidohydrolase; jasmonoyl-L-amino acid hydrolase
EC numbers: 3.5.1.127 (jasmonoyl-L-amino acid hydrolase)
Source identifiers: KEGG R11622
MetaNetX MNXR163397
